Relations of Homo sapiens GPLD1 in KEGG, through Pathway Commons
Pathway Commons derived these pairs by rule from the database's reactions. Any PMIDs belong to those reactions, and may not test the pair.

GPLD1 catalyses a step that precedes the step catalysed by CDS1 [PMID 9115637]; PLD1; PLPP3.